Left side:
- eicosanoyl-CoA [icosanoyl-CoA(4−)]: CHEBI:57380; formula C41H70N7O17P3S, charge -4; SMILES CCCCCCCCCCCCCCCCCCCC(=O)SCCNC(=O)CCNC(=O)[C@H](O)C(C)(C)COP(=O)([O-])OP(=O)([O-])OC[C@H]1O[C@@H](n2cnc3c(N)ncnc32)[C@H](O)[C@@H]1OP(=O)([O-])[O-]
- 3 x malonyl-CoA [malonyl-CoA(5−)]: CHEBI:57384; formula C24H33N7O19P3S, charge -5; SMILES CC(C)(COP(=O)([O-])OP(=O)([O-])OC[C@H]1O[C@@H](n2cnc3c(N)ncnc32)[C@H](O)[C@@H]1OP(=O)([O-])[O-])[C@@H](O)C(=O)NCCC(=O)NCCSC(=O)CC(=O)[O-]
- 3 x H(+) [hydron]: CHEBI:15378; formula H, charge 1; SMILES [H+]
Right side:
- 4-hydroxy-6-(2-oxohenicosyl)pyran-2-one: CHEBI:84173; formula C26H44O4, charge 0; SMILES CCCCCCCCCCCCCCCCCCCC(=O)Cc1cc(O)cc(=O)o1
- 3 x CO2 [carbon dioxide]: CHEBI:16526; formula CO2, charge 0; SMILES O=C=O
- 4 x CoA [coenzyme A(4−)]: CHEBI:57287; formula C21H32N7O16P3S, charge -4; SMILES CC(C)(COP(=O)([O-])OP(=O)([O-])OC[C@H]1O[C@@H](n2cnc3c(N)ncnc32)[C@H](O)[C@@H]1OP(=O)([O-])[O-])[C@@H](O)C(=O)NCCC(=O)NCCS
Reaction SMILES (left to right): CCCCCCCCCCCCCCCCCCCC(=O)SCCNC(=O)CCNC(=O)[C@H](O)C(C)(C)COP(=O)([O-])OP(=O)([O-])OC[C@H]1O[C@@H](N2C=NC3=C2N=CN=C3N)[C@H](O)[C@@H]1OP(=O)([O-])[O-].CC(C)(COP(=O)([O-])OP(=O)([O-])OC[C@H]1O[C@@H](N2C=NC3=C2N=CN=C3N)[C@H](O)[C@@H]1OP(=O)([O-])[O-])[C@@H](O)C(=O)NCCC(=O)NCCSC(=O)CC(=O)[O-].CC(C)(COP(=O)([O-])OP(=O)([O-])OC[C@H]1O[C@@H](N2C=NC3=C2N=CN=C3N)[C@H](O)[C@@H]1OP(=O)([O-])[O-])[C@@H](O)C(=O)NCCC(=O)NCCSC(=O)CC(=O)[O-].CC(C)(COP(=O)([O-])OP(=O)([O-])OC[C@H]1O[C@@H](N2C=NC3=C2N=CN=C3N)[C@H](O)[C@@H]1OP(=O)([O-])[O-])[C@@H](O)C(=O)NCCC(=O)NCCSC(=O)CC(=O)[O-].[H+].[H+].[H+]>>CCCCCCCCCCCCCCCCCCCC(=O)CC1=CC(O)=CC(=O)O1.O=C=O.O=C=O.O=C=O.CC(C)(COP(=O)([O-])OP(=O)([O-])OC[C@H]1O[C@@H](N2C=NC3=C2N=CN=C3N)[C@H](O)[C@@H]1OP(=O)([O-])[O-])[C@@H](O)C(=O)NCCC(=O)NCCS.CC(C)(COP(=O)([O-])OP(=O)([O-])OC[C@H]1O[C@@H](N2C=NC3=C2N=CN=C3N)[C@H](O)[C@@H]1OP(=O)([O-])[O-])[C@@H](O)C(=O)NCCC(=O)NCCS.CC(C)(COP(=O)([O-])OP(=O)([O-])OC[C@H]1O[C@@H](N2C=NC3=C2N=CN=C3N)[C@H](O)[C@@H]1OP(=O)([O-])[O-])[C@@H](O)C(=O)NCCC(=O)NCCS.CC(C)(COP(=O)([O-])OP(=O)([O-])OC[C@H]1O[C@@H](N2C=NC3=C2N=CN=C3N)[C@H](O)[C@@H]1OP(=O)([O-])[O-])[C@@H](O)C(=O)NCCC(=O)NCCS
Status: approved, chemically balanced.

Enzymes curated in Swiss-Prot (1 proteins, 1 organisms):
- Mycobacterium tuberculosis (strain ATCC 25618 / H37Rv): pks18, Alpha-pyrone synthesis polyketide synthase-like Pks18 (P9WPF1; physiological direction left-to-right; experimental; PMID:12941968)

Literature: PMID:12941968

These participants make up RHEA:44276: eicosanoyl-CoA + 3 malonyl-CoA + 3 H(+) = 4-hydroxy-6-(2-oxohenicosyl)pyran-2-one + 3 CO2 + 4 CoA
